Ofloxacin
Homo sapiens, Comparative Toxicogenomics Database, MeSH D015242

Ofloxacin results in increased expression of mRNA:
- ASAH1, DEPP1, NUPR1 (PMID 17175557)

Ofloxacin results in decreased expression of mRNA:
- MMP13 (PMID 16148020)
- PHYH (PMID 15342952)
- SLC2A1 (PMID 19022360)

Ofloxacin affects the expression of mRNA:
- ARHGAP45, HLA-E (PMID 25811541)

Ofloxacin results in decreased activity of protein:
- ABCB11 (PMID 24014644)

Ofloxacin results in decreased expression of protein:
- ITGB4 (PMID 14687228)

Ofloxacin binds to protein:
- KCNH2 (PMID 34058295)

Ofloxacin affects the localization of mRNA:
- SLC2A1 (PMID 19022360)

Interactions in context:
- Ofloxacin inhibits the reaction [ABCB11 protein results in increased transport of Taurocholic Acid] (PMID 24014644)
- [Ofloxacin co-treated with Clarithromycin] inhibits the reaction [CYP1A2 protein results in increased metabolism of Theophylline] (PMID 11408986)
- [Ofloxacin co-treated with Clarithromycin] inhibits the reaction [CYP3A4 protein results in increased metabolism of Theophylline] (PMID 11408986)
- Ofloxacin inhibits the reaction [IL1B protein results in increased expression of MMP13 mRNA] (PMID 16148020)
- Ofloxacin inhibits the reaction [SLC22A5 protein results in increased uptake of Carnitine] (PMID 16928358)
- UGT1A1 protein results in increased glucuronidation of Ofloxacin (PMID 15769885)
- UGT1A3 protein results in increased glucuronidation of Ofloxacin (PMID 15769885)
- UGT1A7 protein results in increased glucuronidation of Ofloxacin (PMID 15769885)
- UGT1A9 protein results in increased glucuronidation of Ofloxacin (PMID 15769885)

Effects on cell and tissue processes:
- Ofloxacin results in increased cell death, in Cornea, Epithelial Cells, Cell Line (PMID 14733711)
- Ofloxacin results in increased cell death, in Conjunctiva, Epithelial Cells, Cells, Cultured (PMID 14733711)
- Ofloxacin results in decreased cell population proliferation, in Cornea, Epithelial Cells, Cell Line (PMID 14733711)
- Ofloxacin results in decreased cell population proliferation, in Conjunctiva, Epithelial Cells, Cells, Cultured (PMID 14733711)
- Ofloxacin results in increased regulation of heart rate, in Heart (PMID 16148425)
